TBR1: pathway-derived functional interactions
Reactome functional interaction network. Organism: Homo sapiens.

- TBR1 is acted on by [expression control] TCF12.